Caption: Energy metabolism differences between astrocytes and neurons. Preferential channeling of glucose toward glycolysis in astrocytes and toward PPP in neurons is the result of multiple regulatory steps. The enzyme PFKFB3 is fully active in astrocytes and constantly degraded in neurons. This enzyme generates fructose-2,6-bisphosphate, which is a strong activator of PFK. Astrocytes express the pyruvate kinase PKM2, which upregulates the glycolytic flow toward pyruvate; in contrast, neurons express PKM1, which shunts glycolytic intermediates to other pathways, including nucleotide biosynthesis. Astrocytes express pyruvate dehydrogenase kinase PDK4, which phosphorylates PDH, causing inhibition of activity. The LDH isoforms are also differentially expressed in astrocytes and neurons and influence the direction of the reaction. Glucose is preferentially metabolized in neurons by the PPP, which generates reducing equivalents in the form of NADPH, which are essential for reduction of GSSG and cellular antioxidant defense. Glycolysis generates MG, which is detoxified by the GLO system that is highly expressed in astrocytes. Glycogen is a glucose storage molecule in astrocytes. GAPDH, glyceraldehyde 3-phosphate dehydrogenase; GLO, glyoxalase; GSSG, oxidized glutathione; HK, hexokinase; LDH, lactate dehydrogenase; MG, methylglyoxal; NADPH, nicotinamide adenine dinucleotide phosphate; PDH, pyruvate dehydrogenase complex; PFK, phosphofructokinase; PFKFB3, 6-phosphofructo-2-kinase/fructose-2,6-biphosphatase 3; PGAM, phosphoglycerate mutase; PGI, glucose-6-phosphate isomerase; PGK, phosphoglycerate kinase; PKM, pyruvate kinase; PPP, pentose phosphate pathway; TCA, tricarboxylic acid; TPI, triosephosphate isomerase. Color images are available online.
Paper: Mitochondria, Metabolism, and Redox Mechanisms in Psychiatric Disorders. Yeni Kim, et al. Antioxid Redox Signal. 2019 Aug 1;31(4):275-317. PMC6602118, FIG. 8.
Pathway figure: Mitochondria, Metabolism, and Redox Mechanisms in Psychiatric Disorders
